Complex: DNA polymerase delta complex
Organism: Homo sapiens
Complex Portal accession: CPX-2097
Also called: Pol delta complex
Assembly: Heterotetramer

Believed to be the major polymerase for the elongation of both leading and lagging strands of chromosomal DNA in eukaryotic cells. Required for Okazaki fragment maturation together with FEN1 (P39748) and proliferating cell nuclear antigen (PCNA). The 3'-5'-exonuclease activity of DNA polymerase delta is important for this process. Also involved in telomerase-mediated telomere addition and participates in several DNA repair pathways.

Gene Ontology: delta DNA polymerase complex (GO:0043625); 3'-5'-exodeoxyribonuclease activity (GO:0008296); DNA-dependent DNA replication (GO:0006261); DNA-directed DNA polymerase activity (GO:0003887); double-stranded DNA binding (GO:0003690)

Components:
1. tetra-mu3-sulfido-tetrairon (CHEBI:49883), 1 copy
2. POLD1 (DNA polymerase delta catalytic subunit, UniProt P28340), 1 copy
3. POLD2 (DNA polymerase delta subunit 2, UniProt P49005), 1 copy
4. POLD3 (DNA polymerase delta subunit 3, UniProt Q15054), 1 copy
5. POLD4 (DNA polymerase delta subunit 4, UniProt Q9HCU8), 1 copy

EC: 2.7.7.7
Rhea reactions: RHEA:22508
Reactome: R-HSA-68450
PDB structures: 3E0J
Evidence: physical interaction evidence used in manual assertion (ECO:0000353); intact:EBI-864998
References: PMID 31449058, PMID 20334433